3-phenoxybenzaldehyde
Homo sapiens, Comparative Toxicogenomics Database, MeSH C064808

3-phenoxybenzaldehyde results in increased expression of mRNA:
- TFF1 (PMID 20397420)

Interactions in context:
- 3-phenoxybenzaldehyde binds to and results in increased activity of ESR1 protein (PMID 16395479)
